ethylene dichloride (part 1 of 2)
Mus musculus, Comparative Toxicogenomics Database, MeSH C024565

Ethylene dichloride results in decreased expression of mRNA:
- a, A3galt2, Aadacl2, Aars1, AB124611, Abca13, Abca14, Abca8a, Abcb10, Abcb1b, Abcb8, Abcc12, Abcc2, Abcg5, Abhd3, Abra, Abtb1, Acad8, Acad9, Ackr4, Acot12, Acox1, Actrt3, Acyp1, Mapda, Adam19, Adam1b, Adam22, Adam23, Adam26a, Adam3, Adam5, Adamts10, Adamts12, Adamts18, Adamts6, Adck5, Adcy3, Adcy7, Adgrd1, Adgrl1, Adpgk, Adprs, Aebp2, Afap1l1, Agap3, Agbl3, Ahctf1, Ahnak, Ahr, Ahsp, Aida, Ak7, Aknad1, Akr1c12, Alms1, Alpk2, Alpk3, Mak, Amph, Angptl7, Ankrd13b, Ankrd13c, Ankrd34c, Ankrd37, Anks4b, Antkmt, Apba1, Apbb2, Apip, Apol8, Arfip2, Arfrp1, Arhgap15, Arhgap32, Arhgdig, Arhgef38, Arhgef9, Arl4d, Armcx1, Armcx4, Arnt2, Arpp21, Arrb2, Art4, Artn, Asah1, Asah2, Asb18, Asb5, Asic5, Aspm, Asrgl1, Ints13, Atg10, Atg12, Atg16l2, Atm, Atoh1, Atp13a5, Atp1a3, Atp1b2, Atp1b4, Atp2b3, Atp5mf, Atp6v0b, Atrnl1, Atrx, Aurkc, Avpr2, Azin1, B3galt1, B4galt5, B4galt6, B4galt7, Adgrb3, Baiap3, Baz1b, Bbx, Bcl2l13, Bcl7a, Bclaf1, Bdh1, Bdp1, Bend6, Bex1, Bex6, Bglap2, Bhlhb9, Bhlhe22, Bhlhe23, Bicc1, Bicd2, Bicdl1, Birc2, Birc3, Blm, Bltp3a, Blvra, Bmp2, Bmp2k, Bmpr1b, Bnip2, Bola1, Bpifb5, Brca2, Babam2, Brsk2, Brwd1, Bsph2, Bst2 (PMID 28960355)
- Bsx, Btbd9, Btk, Btnl10, Btnl4, Btnl5-ps, C1ql4, C1qtnf7, C2cd2l, C2cd3, C5ar2, C78283, C80425, C8g, Cachd1, Cacna1e, Cacna1h, Cacnb3, Cadm4, Cage1, Calb1, Calca, Calcoco1, Calcrl, Calml3, Calml4, Capn10, Capn3, Capn7, Caps2, Cars1, Cask, Casp9, Casr, Cass4, Catsper4, Cavin4, Cblc, Cbln3, Cbx5, Cbx7, Cc2d2a, Cfap263, Vma22, Ccdc127, Ccdc14, Ccdc141, Ccdc158, Ccdc175, Ccdc24, Ccdc30, Ccdc39, Washc3, Drc2, Ccdc69, Ccdc70, Ccdc71l, Ccdc8, Ccdc80, Ccdc88c, Ccdc91, Ccl20, Ccl27a, Ccnb1, Ccnd2, Ccnj, Ccnyl1, Ccr1, Ccr6, Ccz1, Cd200, Cd200r2, Cd209c, Cd209e, Cd27, Cd276, Cd34, Cd44, Cd53, Cd55, Cd59a, Cd72, Cd79b, Cd82, Cd86, Cdan1, Cdc20, Cdc42bpg, Cdca3, Cdca4, Cdca8, Cdh2, Cdh23, Cdh8, Cdip1, Cdk16, Cdk5rap2, Cdk7, Cdkn2a, Xtbd1, Cdkn2d, Cdon, Cdt1, Cdv3, Cdyl, Ceacam11, Celf4, Cenpi, Cenpk, Cenpu, Cep63, Cep97, Cer1, Ces2f, Ces3b, Cfh, Cfhr2, Cftr, Chaf1a, Chchd5, Chchd6, Chchd7, Chd5, Chek2, Chl1, Chodl, Chp2, Chrdl1, Chrm1, Chrna1, Chrna3, Chrnb3, Chst12, Chst15, Chst9, Chsy1, Cidea, Cimip4, Cisd2, Ckap2l, Ckb, Clasp2, Clcn4, Clcn7, Cldn7, Clec10a, Clec1b, Clec2g, Clec2h, Clec4a4 (PMID 28960355)
- Clec9a, Cln8, Clp1, Clstn2, Cltb, Clvs2, Cmah, Cmtm3, Cmtm6, Cnih4, Cnksr3, Cnot4, Cnr1, Cntd1, Cntf, Cntn3, Coa5, Col15a1, Col16a1, Col4a2, Col5a3, Col6a2, Col6a6, Col9a3, Colec12, Cox16, Cox7b2, Cox7c, Cpeb3, Cplx2, Cpsf4l, Crb2, Crbn, Crisp2, Crisp4, Cryaa, Crybb3, Crygf, Cryl1, Csn1s2a, Csrp3, Ctag2, Ctc1, Ctdsp2, Ctdspl2, Cthrc1, Ctla2a, Ctps2, Ctsa, Ctsk, Ctso, Ctxn3, Cubn, Cwf19l2, Cxcl14, Cxxc4, Cyb561d1, Cyb5d1, Cym, Cyp21a1, Cyp2c50, Cyp2c68, Cyp2j8, Cyp2j9, Cyp2u1, Cyp3a57, Cyp4a29, Cyp4x1, Cypt15-ps, Cypt2, Cypt3, D2hgdh, D3Ertd751e, D5Ertd579e, D7Wsu130e, D8Wsu26e, D9Wsu90e, Dab2, Daw1, Dbn1, Dbx2, Dcaf1, Dcaf12l1, Dcdc2a, Dck, Dct, Dcun1d3, Ddx25, Ddx42, Ddx5, Ddx50, Ddx60, Defa4, Defa-ps1, Defb10, Defb43, Defb5, Dek, Dennd4c, Dffa, Dgat2l6, Dgkb, Dhcr7, Diaph2, Dlec1, Dlgap5, Dlx1, Dmrtc1a, Dnah11, Dnah17, Dnah7a, Dnaja1, Dnajb14, Dnajb3, Dnajc15, Dnajc5, Dnajc7, Dnm3, Dnm3os, Dnttip1, Dock11, Dock2, Dpcd, Dpp6, Dppa4, Dpt, Dpysl3, Draxin, Dse, Dst, Dtna, Dtnbp1, Dtx3l, Duoxa1, Dusp13b, Dusp22, Dusp26, Ear4, Ear7, Ebf3, Ebp, Efhc2, Efhd2, Egfbp2, Egfem1, Ehd2, Eid2b, Eif1a, Eif2s2, Eif4b (PMID 28960355)
- Elavl3, Elavl4, Elf1, Elk1, Ell2, Eml1, Eml5, Endou, Enpp3, Enpp6, Ensa, Entpd2, Eny2, Epb41l4b, Epc2, Epcam, Epha10, Epha3, Epm2a, Epsti1, Epyc, Ercc8, Erg, Eri2, Erich2, Ermap, Esco1, Esrrg, Ets1, Evc2, Evi2a, Extl1, Extl3, Ezr, F8, F8a, Fabp5, Fam107a, Fam120b, Fam131a, Fam133b, Fam13c, Fam161a, Fam171a1, Fam180a, Fam187a, Gask1b, Shld2, Tent5a, Tent5c, Pimreg, Ripor3, Dipk1a, Fam72a, Fam78b, Sack1e, Fam89b, Fam90a1a, Fanca, Fancm, Fbln7, Fbn2, Fbp2, Fbxl13, Fbxl4, Fbxo32, Fbxo9, Fbxw16, Fcgbp, Fcgr1, Fcgr3, Fer1l6, Fgd4, Fgf13, Fgf20, Fgf21, Fgfbp1, Fggy, Filip1l, Fkbp1b, Fkbp7, Flrt3, Fmr1nb, Fn3k, Fndc1, Fnip1, Folh1, Foxd3, Foxl2, Foxn2, Foxo1, Foxo4, Foxp2, Frmd3, Frmd5, Frmpd3, Frmpd4, Fry, Fsd2, Fshb, Fsip2, Fuca1, Fuca2, Fut7, Fxr1, Fxyd4, Gab3, Gabpb1, Gabrp, Galnt18, Galnt3, Galnt4, Galr3, Garin5b, Gas1, Gata3, Gbe1, Gbp3, Gbp7, Gbx1, Gbx2, Gcat, Gcfc2, Gdap5, Gemin4, Gfra4, Ggh, Ggps1, Ggt1, Ghitm, Gja6, Gjb3, Gjb5, Gjb6, Gk, Glcci1, Gli2, Glod4, Glp2r, Glud1, Gmcl1, Gmeb1, Gmfg, Gmps, Gna13, Gnai3, Gnal, Gnb1l, Gnrhr, Golt1b (PMID 28960355)
- Gpbp1l1, Gpc3, Gpc6, Gpn2, Gpn3, Gpr174, Gpr176, Ackr5, Gpr34, Gpr37, Gpr87, Adgrv1, Gprc5b, Gprc5c, Gpx1, Gramd1a, Grap, Grhl1, Gria4, Grin2c, Grm1, Grm8, Grpel1, Gsc, Gsc2, Gsdmc3, Gsdmcl2, Gstm4, Gtf2a2, Gtf2h1, Gtpbp2, Gvin1, Gxylt1, Gzmf, H2ac1, H2ac4, H2az1, H2bc3, H2-DMb2, H2-M2, H2-Q1, H3c13, H4c14, H60a, Hacd4, Haghl, Hand1, Haus3, Hbb-y, Hbq1a, Hc, Hdac11, Hdac8, Hdgfl3, Hdhd2, Hdx, Hells, Helt, Hhat, Hibadh, Hic1, Higd1a, Hint3, H2ac22, H2bc23, Hlf, Hmcn1, Hmgb4, Hmgn5, Hnrnpa0, Homer3, Hook1, Hopx, Hoxb13, Hoxb3, Hoxb5, Hoxd11, Hs3st2, Hs3st5, Hs6st3, Hsd17b12, Hsd17b2, Hsd17b6, Hsf3, Htr2a, Htr7, Hyal4, Idi2, Ifi203, Ifi204, Ifi213, Ifi27, Ifitm3, Ifne, Ift57, Ift74, Igf2bp3, Ighg, Igh-VJ558, Igkv4-53, Iglon5, Iigp1b, Ikzf1, Il12a, Il12rb2, Il13, Il15ra, Il1r1, Il1rl2, Il22b, Il34, Il9, Ilf2, Incenp, Inka2, Insyn2b, Ipo7, Iqcc, Iqub, Irag2, Isoc1, Itga2, Itga2b, Itga8, Itgae, Itgax, Itgb2l, Itgb6, Itgb7, Itgbl1, Itk, Itln1, Itpka, Itpkc, Ivl, Ivns1abp, Izumo3, Jakmip2, Jakmip3, Jmjd4, Jmy, Jpx, Kansl2, Kap, Kcna2, Kcne3, Kcnj1, Kcnk10, Kcnmb2, Kcnq1 (PMID 28960355)
- Kcnq4, Kcns2, Kcnt2, Kcnv2, Kctd12b, Kctd14, Kctd21, Kctd6, Kctd9, Kdm7a, Kel, Kif16b, Kif17, Kif23, Kif2c, Kifc5b, Kis2, Klf16, Klf8, Klf9, Klhl25, Klhl29, Klhl4, Klhl6, Klk1b1, Klk1b24, Klra10, Klra5, Klra6, Klra7, Klra8, Klrb1b, Klrb1f, Klrc3, Klre1, Krt19, Krt2, Krt26, Krt42, Krt6a, Krt84, Krtap19-3, Krtap22-2, Krtap3-2, L2hgdh, Lactb2, Lama3, Lama4, Lamtor3, Lancl2, Lax1, Lcmt2, Lcn4, Lcn5, Lcorl, Lcp2, Lgi1, Lhx9, Limch1, Lin28b, Lin52, Lin7a, Lingo1, Lipi, Lmbrd1, Lmf1, Lmo4, Lmo7, Loxhd1, Loxl1, Loxl2, Lpar6, Adgrl2, Lrguk, Lrp2bp, Lrrc28, Lrrc39, Lrrc40, Lrriq3, Lrrn4, Lrrtm3, Lrtm2, Lsm5, Lsm6, Naa38, Lta, Lxn, Ly6g5c, Ly6g6d, Ly6g6e, Lynx1, Lypd6, Lysmd1, Lztfl1, Mab21l3, Macrod2, Mageb16, Mall, Maml3, Man2a2, Maneal, Maoa, Map3k10, Mapk8, Masp2, Mbd5, Mbl1, Mblac2, Mbnl2, Mc2r, Mcf2l, Mcmdc2, Mcoln1, Mcpt8, Mctp1, Mdga1, Meox1, Mettl21a, Mex3b, Mff, Slc60a1, Mfsd6, Oga, Mgmt, Mgp, Mia2, Mief2, Mir122, Mir1224, Mir126a, Mir134, Mir139, Mir143, Mir145a, Mir149, Mir1931, Mir1945, Mir1948, Mir203, Mir22, Mir3091, Mir3093, Mir3099, Mir31, Mir3102, Mir3473b, Mir3473e, Mir3474, Mir351, Mir3572 (PMID 28960355)
- Mir378c, Mir3960, Mir3968, Mir429, Mir452, Mir455, Mir490, Mir494, Mir497b, Mir5099, Mir5121, Mir5128, Mir5130, Mir546, Mir6354, Mir6388, Mir6391, Mir6392, Mir6394, Mir6405, Mir6769b, Mir686, Mir6926, Mir6936, Mir6955, Mir6969, Mir697, Mir6972, Mir6974, Mir6980, Mir6988, Mir6990, Mir6995, Mir7005, Mir7014, Mir7015, Mir7018, Mir7022, Mir7031, Mir7036, Mir7040, Mir7048, Mir7068, Mir7085, Mir710, Mir721, Mir7216, Mir7221, Mir7226, Mir7235, Mir760, Mir762, Mir7647, Mir7648, Mir7684, Mir7686, Mir8105, Mir8109, Mir8112, Mir8117, Mir99a, Mir99b, Mlf1, Mlst8, Mmel1, Mmp2, Mmp21, Mmp3, Mmrn2, Mob2, Mob3b, Mocs2, Morc2b, Mospd2, Mpdu1, Mpeg1, Mphosph10, Mphosph9, Mpp1, Mpp4, Mpzl2, Mrc2, Mrgpra1, Mrgpra7, Mrpl23, Mrpl47, Mrpl49, Ms4a14, Ms4a6b, Ms4a7, Msh6, Msln, Mst1r, Mstn, Mtmr11, Mtss1, Mtss2, Muc19, Mup4, Mup5, Mup9, Mvk, Mxra7, Myl10, Myo5a, Myo5c, Myo9a, Myoz3, Myzap, Mzt2, Naa11, Naa50, Naalad2, Nadsyn1, Nap1l5, Ciao3, Ncapg, Ncoa7, Ncor1, mt-Nd6, Ndc80, Ndfip1, Ndp, Ndrg4, Ndst1, Ndst4, Ndufa11, Ndufa5, Ndufaf6, Ndufs8, Neb, Nectin2, Nefl, Neil2, Nfat5, Nfatc1, Nfe2, Nfib, Nfxl1, Nhlrc1, Nhsl1, Nipal3, Nkain1, Nkap, Nkd1, Nkg7, Nlgn1, Nlgn3, Nlk, Nlrp10 (PMID 28960355)
- Nlrp1b, Nlrp4a, Nlrx1, Nme9, Nmnat1, Nms, Nmt2, Noct, Nol4, Nop56, Nox1, Npas3, Npat, Npl, Npm1, Nps, Npy, Nqo2, Nr1d2, Nr2c1, Nr4a2, Nras, Nrep, Nrg2, Nrg3, Nrg4, Nsmf, Nsun4, Nsun7, Nt5c1b, Ntm, Ntrk2, Nudt6, Nuf2, Nufip2, Nup43, Nup62cl, Nus1, Nusap1, Nxf7, Oas1g, Obox6, Obscn, Ocm, Odad1, Odf1, Ofcc1, Olfml3, Olfr242, Olfr255, Olig2, Omd, Opcml, Or10ab4, Or10al3, Or10d1c, Or10d4b, Or10h1b, Or10v9, Or11g27, Or12d14-ps1, Or12d2, Or13c25, Or13p4, Or14a259, Or14a260, Or14c39, Or14c41, Or14j1, Or1aa2, Or1e1, Or1e16, Or1e21, Or1e30, Or1j20, Or1l8, Or1o11, Or2ak5, Or2b28, Or2b4, Or2p2, Or2w4, Or4a47, Or4c101, Or4c109, Or4c11, Or4c125, Or4c3, Or4c52, Or4d10, Or4d10c, Or4e1, Or4e5, Or4f47, Or4g16, Or4k40, Or4n5, Or4p18, Or4p7, Or4x11, Or51aa2, Or51f1d, Or51f23, Or51i1, Or51l4, Or52k2, Or52r1b, Or56a3b, Or56b1, Or5ac20, Or5ac21, Or5ak24, Or5ak25, Or5an1, Or5aq1b, Or5b12b, Or5b98, Or5bh3, Or5d36, Or5d39, Or5g9, Or5h25, Or5h26, Or5i1, Or5k15, Or5m3b, Or5p73, Or5p80, Or6aa1, Or6c6, Or6c8, Or6k6, Or6n2, Or7a40, Or7g28, Or8b101, Or8b12c, Or8b12i, Or8b36, Or8b38, Or8b53, Or8c11, Or8c15, Or8d23, Or8g2b, Or8k27, Or8k3, Or8k35, Or8k39, Or9e1 (PMID 28960355)
- Or9i16, Or9k2b, Or9s18, LTO1, Osbp2, Osgin1, Osmr, Ostm1, Otud1, Oxct1, Oxld1, Oxr1, Oxsr1, P2ry1, Pabir2, Pacsin1, Padi4, Pak1, Pak5, Pakap, Pals1, Panx3, Tent4b, Papss2, Pax3, Pax5, Pax9, Pbld1, Pbsn, Pcbp2, Pcdh15, Pcdh19, Pcdha8, Pcdhac2, Pcdhb11, Pcdhb15, Pcdhb2, Pcdhb5, Pcgf5, Pcgf6, Pcnp, Pcnx2, Pcolce2, Pcsk1, Pcsk2, Pcsk9, Pcyt2, Pdcd5, Pde10a, Pde3b, Pde6c, Pdgfd, Pdk2, Pdlim2, Pdlim7, Pdpk1, Pdzrn4, Pea15b-ps, Peg10, Pelp1, Pemt, Pex11a, Pex26, Pex5l, Pfkp, Pglyrp1, Pgm2l1, Pgm5, Pgr, Pgr15l, Pgrmc1, Phactr2, Phc3, Phf11d, Phf20l1, Phkb, Phlda2, Phospho2, Pi15, Pias2, Pibf1, Pik3c3, Pik3cd, Pik3cg, Pik3r5, Pin4, Pipox, Pir, Pitpna, Pkmyt1, Pkp2, Pla2g6, Plagl1, Plb1, Plcb1, Plcb4, Plce1, Plcg1, Plcl1, Pld2, Pldi, Plekha2, Plekho1, Plod3, Plscr5, Plxdc1, Plxna4, Plxnb3, Pms2, Pnpo, Poc1a, Pogk, Pole, Polg2, Polr1f, Polr1has, Polr3g, Polr3h, Pom121l2, Pop5, Pou3f2, Ppara, Ppil6, Ppip5k2, Ppm1d, Ppme1, Ppox, Ppp1r10, Ppp1r3c, Ppp1r9a, Ppp3cc, Ppwd1, Pramex1, Pramel48, Pramel7, Rbl1, Prdm4, Prdx1, Prdx6b, Prim2, Prkaa2, Prkab2, Prkcz, Prkg2, Prkrip1, Prl3d1, Prl4a1, Prl8a8, Prlhr, Prmt8 (PMID 28960355)
- Proca1, Prpsap1, Prr3, Prss35, Prss40, Prss43, Prss44, Prss47, Prss8, Prune2, Psd3, Psg16, Psg20, Psg26, Psma8, Psmb11, Psme2, Psmg3, Pstpip1, Ptchd4, Ptp4a1, Ptpn18, Ptpn4, Ptprv, Ptprz1, Cavin1, Ptrhd1, Pura, Purb, Purg, Pxmp4, Ifi209, Qki, Rab30, Rab5c, Rabep2, Rabggtb, Rad18, Rad50, Rad51, Rad51d, Rad52, Raet1c, Ranbp17, Ranbp6, Rap2b, Rapgef6, Rasal2, Rassf2, Rax, Rbm18, Rbm24, Rbm41, Rbm44, Rc3h1, Reep4, Reln, Resp18, Rexo1, Rftn2, Rgr, Rgs17, Rgs18, Rgs2, Rgs22, Rhbdd3, Rhoj, Rilpl1, Rimkla, Rims3, Rin1, Ripk4, Rln1, Rmdn2, Rmi2, Rnaseh2a, Rnf103, Rnf11, Rnf114, Rnf157, Rnf17, Rnf19b, Rnf215, Rnf39, Rnu2-10, Robo2, Romo1, Ros1, Rp1, Rpap2, Rpgrip1l, Rpl7a, Rpp14, Rpp38, Rps15a, Rps4l, Rps6ka3, Rps6kb1, Rrn3, Rrp7a, Rs1, Rsad2, Rsl24d1, Rsph1, Rsph4a, Rtf2, Rtkn2, Rtl4, Rtn4r, Rufy2, Rufy3, Rundc1, Runx1, Rwdd2a, Rxfp1, Rxfp2, S100a7a, S100pbp, S1pr4, Sac3d1, Sae1, Samd11, Samd9l, Samt2, Samt3, Sap30bp, Sarm1, Satb2, Satl1, Sbspon, Scara3, Scara5, Scarf1, Scml4, Scn9a, Scnn1g, Scube1, Sdcbp, Sdhb, Sdr16c6, Sds, Sebox, Sema3a, Sema3d, Sema4f, Senp5, Serhl, Serpina3g, Serpina3i, Serpinb1b (PMID 28960355)
- Serpinb2, Serpinb6c, Serpinb6d, Serpinf1, Setbp1, Setd4, Setdb2, Sez6l, Sf3b4, Sfmbt2, Sftpd, Sh2b3, Sh2d1b1, Sh2d7, Sh3bgrl2, Sh3gl2, Shb, Shc4, Shf, Shisa6, Shisa7, Shq1, Sik3, Sim1, Six6, Skint2, Sla, Slamf9, Slbp, Slc10a2, Slc10a3, Slc12a2, Slc12a4, Slc13a5, Slc15a2, Slc16a13, Slc16a2, Slc19a1, Slc1a5, Slc22a20, Slc24a2, Slc25a17, Slc25a23, Slc25a24, Slc25a25, Slc25a28, Slc25a30, Slc25a32, Slc25a34, Slc25a42, Slc25a44, Slc27a5, Slc29a3, Slc2a10, Slc30a1, Slc30a4, Slc30a9, Slc35a1, Slc35f4, Slc37a3, Slc38a3, Slc38a4, Slc38a9, Slc39a12, Slc39a6, Slc41a3, Slc44a1, Slc4a4, Slc50a1, Slc51a, Slc5a1, Slc6a14, Slc7a13, Slc7a6, Slc9a6, Slc9a8, Slc9c1, Slco4c1, Slco6b1, Slf1, Slfn10, Slfn2, Slu7, Slx, Ppp4r3a, Smg7, Smndc1, Smoc2, Smok3a, Smok4a, Smr2, Sms, Smurf2, Snap29, Snap47, Sned1, Snhg5, Snn, Snrpn, Sntg1, Snx11, Snx25, Snx31, Snx7, Sobp, Socs2, Sorbs1, Sos2, Sox11, Sox2, Sp140, Sp5, Spaca1, Spag11b, Spag16, Spag9, Spata16, Spata18, Spata2, Spata22, Spata4, Spdya, Speer2, Speer6-ps1, Speg, Spin4, Spo11, Spock3, Spon2, Spopl, Sprr2b, Spry3, Sptbn5, Spty2d1, Sqor, Srp9, Srsf10, Srsf11, Ssh2, Sspn, St6gal2, St6galnac1, St6galnac5, St6galnac6, St8sia4, Stard5, Stard6, Stard8, Stau2, Whr1 (PMID 28960355)
- Stk38l, Stmn2, Stom, Stoml3, Stx17, Stx19, Stx1a, Styx, Suds3, Sult2a6, Sult4a1, Sult5a1, Surf6, Susd4, Sv2a, Svs3b, Svs4, Sycp1-ps1, Sycp3, Syde1, Syn3, Syne2, Synj2, Synm, Taar7e, Tacr1, Tada2b, Taf9, Tagln2, Tagln3, Tal2, Tamm41, Taok3, Tapbp, Tas2r102, Tas2r130, Tas2r144, Tbata, Tbc1d1, Tbc1d14, Tbc1d4, Tbc1d8, Tbc1d8b, Tbx3, Tcf15, Tcf24, Tcf7, Tcfl5, Tcl1b2, Tcl1b3, Tdrd3, Tecrl, Tectb, Tef, Telo2, Tenm3, Tesk2, Tespa1, Tex101, Tex13a, Tfam, Tfap2e, Tfdp2, Tgfb2, Tgif2, Tgs1, Thada, Thap4, Tial1, Tigd5, Timd2, Timm9, Tkfc, Tlr4, Tm4sf20, Tm6sf1, Tmc1, Tmco4, Tmed1, Tmem106a, Tmem123, Tmem145, Tmem151b, Tmem154, Tmem160, Tmem17, Tmem177, Tmem19, Tmem201, Tmem216, Tmem229a, Tmem232, Tmem245, Tmem255b, Cdc50c, Tmem35a, Tmem45b, Tmem64, Tmem67, Tmem74, Tmlhe, Tmod1, Tmod2, Tmprss11f, Tmprss9, Tmsb10, Tmsb15l, Tmsb4x, Tmt1a, Tmt1a2, Tnfrsf11b, Tnfrsf19, Tnfrsf23, Tnfsf12, Tom1l1, Tomm70a, Tox3, Tpbg, Tpd52l2, Tppp, Tra2b, Traip, Trap1a, Trdn, Treh, Tril, Trim25, Trim34a, Trim35, Trim5, Trim56, Trim59, Trim66, Trim67, Triml2, Trip13, Trip4, Trmt13, Trmt5, Trp53inp1, Trpm3, Trpm7, Trpv2, Try5, Tsc22d3, Tsc22d4, Tsga10ip, Tslp, Tspan12, Tspan13 (PMID 28960355)
- Tspan2, Tspear, Tstd1, Ttbk1, Ttc1, Ttc13, Ttc17, Ttc39a, Ttc9, Ttc9c, Ttn, Ttpal, Tuft1, Tulp4, Tusc1, Tut1, Txk, Txlnb, Txndc2, Txnl4a, Txnl4b, Tyrobp, Uaca, Uba3, Ube2b, Ube2g1, Ube2g2, Ube2q1, Ube2v2, Ube2w, Ube3d, Ublcp1, Ubn2, Ubtd2, Ubxn7, Uchl3, Ucn2, Unc5cl, Unc80, Upk1b, Uqcr11, Urb1, Uri1, Usmg2, Usp17lc, Usp36, Usp47, Utp14a, Utp3, Uxs1, Vac14, Vash2, Vasn, Vav1, Vav3, Vax2os, Vcam1, Vegfb, Vegfc, Vegfd, Vgll3, Vim, Vip, Vipr1, Vipr2, Vit, Vkorc1l1, Vmn1r104, Vmn1r14, Vmn1r16, Vmn1r170, Vmn1r196, Vmn1r20, Vmn1r215, Vmn1r220, Vmn1r235, Vmn1r4, Vmn1r41, Vmn1r43, Vmn1r7, Vmn1r77, Vmn1r-ps79, Vmn2r1, Vmn2r118, Vmn2r120, Vmn2r123, Vmn2r24, Vmn2r37, Vmn2r5, Vmn2r52, Vmn2r71, Vmn2r96, Vpreb1b, Vps13a, Vps54, Vps8, Vsig10, Vstm2b, Wap, Wars2, Wbp1, Wbp1l, Wdhd1, Wdr37, Wdr6, Wdr91, Wfdc18, Nsd2, Nsd3, Wnt2b, Wnt9a, Xaf1, Xcl1, Xcr1, Xdh, Xkrx, Xlr4b, Xpa, Atp23, Yars1, Ythdf1, Zbtb1, Zbtb11, Zbtb14, Zbtb38, Zbtb47, Zbtb49, Zbtb7a, Zbtb8a, Zcchc14, Tut7, Zcchc7, Zdhhc14, Zdhhc17, Zdhhc23, Zfp110, Zfp119a, Zfp120, Zfp13, Zfp14, Zfp160, Zfp182, Zfp184, Zfp185, Zfp239, Zfp277, Zfp318, Noazfp, Zfp35, Zfp369 (PMID 28960355)
- Zfp37, Zfp385b, Zfp39, Zfp422, Zfp426, Zfp445, Zfp454, Zfp516, Zfp526, Zfp558, Zfp59, Zfp595, Zfp606, Zfp641, Zfp688, Zfp7, Zfp704, Zfp708, Zfp715, Zfp74, Zfp740, Zfp763, Zfp772, Zfp781b, Zfp787, Zfp788, Zfp81, Zfp811, Zfp82, Zfp821, Zfp871, Zfp874b, Zfp93, Zfp931, Zfp933, Zfp934, Zfp938, Zfp94, Zfp944, Zfp948, Zfp951, Zfp954, Zfr2, Zfyve9, Zmym1, Zmym5, Zmynd15, Znhit3, Zranb3, Zrsr2, Zscan12, Zscan29, Zup1, Zwilch, Zyg11a (PMID 28960355)
- Aadac, Abcd3, Abcg2, Abhd17b, Acaca, Acacb, Acadsb, Acbd5, Acss2, Actr6, Adamts5, Adat3, Adgrf1, Adgrv1, Adipor2, Adora1, Ago3, Agxt2, Ak2, Ak4, Akap13, Akr1c13, Akr1c6, Alas2, Aldh1a7, Alg11, Alg13, Amd2, Angptl2, Angptl4, Ankrd33b, Anxa1, Aox3, Aqp11, Arhgap26, Arhgap42, Arhgef10, Arl6ip1, Arrdc2, Atp11b, Atp11c, Atp12a, Bcl6, Bcl9l, Bfar, Blnk, Bmyc, Bnip3l, Bok, Brap, Bri3, C4bp, C6, C8a, C8b, C9, Ca1, Ca3, Carhsp1, Casp3, Cat, Cavin2, Cbr4, Ccbe1, Ccdc148, Ccdc28a, Ccl24, Cd248, Cdadc1, Cdh13, Cdk2, Cenpa, Cenpo, Cenpq, Ces1d, Ces1e, Ces1g, Ces2a, Ces2b, Ces2c, Ces3a, Chrng, Cib3, Cited2, Clmn, Col14a1, Col27a1, Col3a1, Col6a3, Comt, Cops2, Coq10a, Coq10b, Cox7b, Cpb2, Cpd, Homer2, Cpne5, Crym, Csnk1g3, Csrp2, Cxcl9, Cyb5r3, Cyp1a2, Cyp2c55, Cyp2d34, Cyp2d40, Cyp2d9, Cyp2g1, Cyp2j6, Cyp2r1, Cyp4a12a, Cyp4a12b, Cyp4v3, Cyp51, Cyp7a1, D16Ertd472e, Dact1, Daglb, Dbi, Dbp, Ddhd2, Deptor, Derl2, Dio1, Dnase2b, Eeig1, Egfr, Eid1, Eif2s1, Elk4, Enpp2, Etnk2, F11, Fabp4, Fads2, Fam171b, Fam25a, Far2, Fasn, Fbp1, Fdps, Fdx1, Fgfr1, Fgfrl1, Fhit, Fis1, Fitm1, Foxo3, Fras1, Fzd8 (PMID 28189721)
- G6pc1, Gamt, Gas2, Gbp2b, Gbp11, Gbp6, Gch1, Ghr, Gimap4, Gins4, Gjd2, Gkap1, Glyat, Golm1, Gpcpd1, Gramd1b, Grb10, Gsta3, Gstm2, Gstm3, Gstm6, Gstp1, Gstp2, H2-T13, H2-Q10, H2-Q2, H2-T24, Hcn3, Hectd2, Hnmt, Hook2, Hsbp1l1, Hsd3b2, Hycc2, Idi1, Ier3ip1, Ifi202b, Ifi27l2a, Ifi44, Ifit3, Ift27, Ift46, Igf1, Il18, Il6ra, Itm2a, Kat2b, Kcnk5, Kdsr, Keg1, Klf13, Klhl24, Klk1, Klk1b22, Klk1b3, Klk1b4, Lce1i, Ldlrad4, Lect2, Lifr, Limd2, Lipg, Lipn, Llph, Lpcat3, Lpin1, Lpin2, Lrp3, Lrp4, Ltbp4, Ly6e, Mad2l1, Mafb, Marchf1, Mbd1, Mbtd1, Mcm10, Me1, Mki67, Mknk2, Mmab, Mme, Mmp15, Mpv17l, Mrgpre, Mrpl41, Msmo1, Mup1, Mup2, Mup21, Mxd4, Mycn, Myct1, N4bp2l1, Naaladl2, Nampt, Nanog, Narf, Nat8, Nat8f1, Ncapd3, Nceh1, Nek8, Nfyb, Nid2, Nmrk1, Nop58, Nox4, Nr1i2, Nr2c2, Nsdhl, Nt5c3, Nudt7, Nuggc, Nxpe2, Nxt2, Oard1, Or1e34, Or2y13, Or52ae7, Or52e4, Or5w22, Or8a1, Orc6, Ormdl1, Osbpl3, Otc, Pabir3, Paip2, Paqr7, Pard3b, Pax2, Pbx3, Pck1, Pcolce, Pcsk4, Pde1a, Pde7b, Pdp2, Pebp1, Pfkfb3, Phf8, Phlpp2, Pi4k2b, Pim3, Pklr, Pls1, Pltp, Pnpla1, Pnpla3 (PMID 28189721)
- Poli, Polr1a, Ppp1r1b, Prex2, Prnp, Prxl2a, Ptgr1, Ptprd, Pygl, Rab43, Raet1e, Rarres2, Rassf3, Rbbp8, Rbm48, Rbms1, Rbmy, Rbp1, Rdh11, Rdh16, Rgn, Rhbg, Rmnd5a, Rnf146, Ropn1l, Sbds, Sc5d, Scamp1, Scd1, Scd3, Serpina3a, Serpina3f, Serpina6, Serpina9, Shld2, Siglecg, Slc17a2, Slc17a4, Slc17a8, Slc1a2, Slc22a28, Slc22a7, Slc25a1, Slc25a47, Slc25a51, Slc2a5, Slc30a7, Slco1a1, Slco1b2, Smg9, Smyd1, Snx29, Sord, Spata2l, St3gal3, Stac2, Stard4, Stk35, Sucnr1, Sult1b1, Sult2a8, Sumo1, Syde2, Syt1, Taf1d, Taf2, Tbc1d30, Tent5c, Tff3, Tfpi, Thrsp, Timm17a, Tipin, Tlcd1, Tlcd2, Tm7sf2, Tmc7, Tmem138, Tmem140, Tmem14a, Tmem42, Tmem9, Tmem97, Tmtc2, Tmtc4, Tnnc1, Tpd52l1, Tpk1, Tpmt, Tprkb, Tpx2, Trex2, Trim12a, Trim30d, Trim7, Trnt1, Tshz1, Tsku, Ttc39c, Ttc7b, Tut7, Ube2c, Ube2h, Ube2q2, Ugt2a3, Ugt2b1, Ugt2b36, Ugt2b37, Ugt2b38, Ugt2b5, Ulk2, Uox, Upp2, Usp2, Usp38, Vamp7, Wdfy1, Wdr45, Wipi1, Yaf2, Ybx2, Zbtb20, Zbtb44, Zbtb5, Zc3h8, Zfand4, Zfas1, Zfp383, Zfp597, Zfp68, Zfp750, Zfp949 (PMID 28189721)
- Bcl2, Creb1, Crem, Crtc1, Ern1, Fhl5, Ldhc, Tesk1 (PMID 28973639)
- Mir193b, Mir711, Pld1 (PMID 34560092)
- Aqp4 (PMID 31734271)

Ethylene dichloride results in increased expression of mRNA:
- Abcc10, Abcc8, Abcg4, Abhd5, Abtb3, Acadm, Acin1, Pxylp1, Actb, Acyp2, Adam15, Adam33, Adamts8, Adamtsl1, Adck1, Adig, Adra1b, Adra1d, Adrm1, Afg3l1, Agbl2, Agbl4, Agt, Aicda, Aire, Ajap1, Akr1c18, Aldh1l2, Alkbh7, Amer2, Amigo2, Amn, Ampd3, Amz1, Ankdd1a, Ankef1, Ankle1, Ankrd23, Ankrd55, Anxa13, Aoc2, Ap1ar, Ap3b2, Apcs, Aplnr, Aqp6, Arhgap20, Arhgap27, Arhgef33, Arid1a, Arid2, Armc10, Armc12, Armc2, Armc9, Armcx3, Armcx5, Armcx6, Arr3, Art5, Asns, Atf1, Atf7ip2, Atmin, Atp10b, Dmac2l, Atp6v1e2, Azi2, B3gnt7, Baiap2l2, Bcl11a, Bcl11b, Bcl2, Bdkrb2, Begain, Bglap3, Bin3, Bmal1, Bpi, Brox, Brwd3, Bsn, Btbd16, Btbd17, Btg2, Btnl9, C1d, C1qtnf3, Cacna1f, Cacna1g, Camk2b, Camk2n2, Capn9, Caprin2, Ca15, Casp14, Casz1, Catsper3, Cc2d2b, Ccdc120, Ccdc32, Ccdc34, Ccdc42, Ccdc85a, Ccr8, Ccser1, Cd19, Cd247, Cd4, Cd5, Cd6, Cd80, Cda, Cdc16, Cdc25b, Cdhr4, Cdk11b, Cdk12, Cdk4, Cdk5rap1, Cdk9, Cdkl5, Cdkn2b, Cdsn, Ceacam20, Celf1, Celf2, Celsr3, Cenpe, Cenps, Cep120, Cep250, Ces1h, Cfap100, Cfap251, Cfap44, Cggbp1, Chchd10, Chchd2, Chchd3, Chd6, Chia1, Chmp3, Chrna5, Chrna7, Cibar2, Cidec, Clca1, CLCA4, Clcnkb (PMID 28960355)
- Clint1, Clip4, Cltc, Cluh, Cnksr2, Cnn3, Coa7, Col12a1, Col19a1, Col23a1, Col9a1, Commd2, Corin, Cox18, Cplx4, Cpne1, Cpne3, Cpt1b, Cpt1c, Cr2, Crabp2, Crat, Crem, Crygc, Crygs, Csf1, Csn1s2b, Csn3, Csnk1g1, Cspp1, Cst13, Cstf2, Cx3cr1, Cyb561a3, Cyp27b1, Cyp2b19, Cyp2c37, Cyp2c65, Cyp2c66, Cyp2j13, Cyp3a13, Cyp4f18, Cyp4f39, Cytip, D15Ertd55e, D2Bwg0886e, D7Ertd807e, Dbndd2, Dcaf4, Dcc, Dcdc2c, Dcpp2, Ddx17, Defb30, Defb42, Dennd4a, Dennd4b, Depdc7, Gsdme, Pjvk, Dgki, Dhtkd1, Dido1, Dis3, Disc1, Disp2, Dlx4, Dnah14, Dnaja4, Dnajc12, Dop1b, Dpf1, Dph6, Dpp9, Drc3, Drd2, Drp2, Dtx4, Dusp2, Dusp8, Dzip1, Ear6, Ears2, Ecel1, Echdc3, Efcab3, Ehd4, Eif2ak4, Eif2s3x, Eif4e, Eif4e1b, Engase, Enthd1, Epb41l1, Epha5, Epha8, Eps15l1, Erc2, Ern1, Erp27, Esyt1, Etv3l, Etv5, Evc, Exoc3, Exoc4, F2rl3, Fam13a, Fam178b, Fam181a, Fam193b, Fam3a, Dipk1c, Fastk, Fat3, Fbxl19, Fbxl21, Fbxl22, Fbxl7, Fbxo24, Fbxo39, Fbxw20, Fcf1, Fes, Ffar3, Fgfr2, Fkbp10, Fkbp14, Fktn, Flcn, Flt1, Flt3l, Fnbp1, Foxa2, Foxp1, Foxp4, Foxq1, Frem2, Frmd4a, Ftmt, Fzd2, Gaa, Gabre, Gabrg2, Gadl1, Gak, Gart, Gas7, Gata4, Gatad2a (PMID 28960355)
- Gbp5, Gcnt7, Gfap, Gfm2, Gfra3, Ggct, Ggnbp1, Ghrhr, Glb1l2, Gldc, Glrx2, Glt6d1, Bicral, Gmnn, Gnai1, Gnao1, Gnas, Gnpda1, Gpbar1, Gpc5, Gpr101, Gpr137c, Gpr161, Gpr165, Gpr20, Gpr25, Gpr4, Gpx3, Grhl3, Grid2ip, Gripap1, Grxcr1, Gsx2, Gtpbp6, H2-K1, H2-M11, H3f3b, H60c, Hcrt, Heph, Hgs, Hhatl, Hhip, Hmg20a, Hmga2-ps1, Hmgcll1, Hnrnpa2b1, Hnrnpa3, Hnrnpf, Hoxa4, Hoxa9, Hps1, Hras, Hrh2, Hrh4, Hrnr, Hsp90aa1, Hsp90b1, Hspe1, Htr6, Hyal6, Ica1l, Id2, Ier5, Ifna12, Ifna2, Ift122, Ift88, Igdcc3, Igfbp3, Igfbp5, Igfl3, Ighmbp2, Ikzf4, Il20, Il20rb, Il9r, Imp4, Insrr, Ints3, Ipmk, Iqcf6, Itga6, Itgb3bp, Itpr2, Jakmip1, Jpt2, Junb, Kank1, Kash5, Kat14, Kat6b, Katnal1, Kbtbd13, Kbtbd4, Kcnh6, Kcnk4, Kcnq2, Kcnq3, Kdm3b, Kdm5b, Kidins220, Kif1a, Kif26b, Kif3a, Kif3c, Kirrel1, Kitl, Klhl15, Klhl32, Klk1b26, Klra23, Kmt5b, Kmt5c, Krit1, Krt13, Krt222, Krt8, Krt85, Krt9, Krtap5-4, L1cam, Lage3, Lasp1, Lbr, Lce1c, Lcn6, Ldb3, Ldoc1, Lef1, Leng8, Lepr, Leprotl1, Lhfpl2, Lman1l, Lmntd1, Lmod3, Lpcat1, Lpgat1, Lrcol1, Lrfn3, Lrfn5, Lrg1, Lrig1, Lrp11, Lrp2, Lrrc18, Lrrc59, Lrrc75a, Lrrn4cl (PMID 28960355)
- Lrsam1, Luzp1, Ly6g5b, Ly6i, Ly6k, Lypd2, Lzts2, Mageb1, Magi1, Manbal, Manf, Map1a, Map3k14, Map3k19, Map6, Map9, Mapk10, Mapk12, Mapk1ip1l, Mapk8ip2, Marco, Marveld1, Mboat7, Mbp, Mcoln2, Mcoln3, Mcpt1, Mdga2, Med17, Med28, Mef2a, Meig1, Mfn2, Mgat4a, Mgat4c, Micu1, Mid2, Mipep, Mir10a, Mir1187, Mir144, Mir1839, Mir185, Mir1892, Mir192, Mir1949, Mir195a, Mir1971, Mir207, Mir20b, Mir210, Mir214, Mir21a, Mir221, Mir29c, Mir3058, Mir3067, Mir3069, Mir3082, Mir3085, Mir3100, Mir32, Mir322, Mir327, Mir331, Mir344i, Mir3473f, Mir3620, Mir383, Mir431, Mir433, Mir466i, Mir466m, Mir466q, Mir467f, Mir468, Mir470, Mir483, Mir486, Mir500, Mir5132, Mir532, Mir547, Mir5620, Mir574, Mir6404, Mir6481, Mir669e, Mir669l, Mir669n, Mir669o, Mir672, Mir678, Mir681, Mir6929, Mir6937, Mir6939, Mir6941, Mir6959, Mir6970, Mir6984, Mir7002, Mir702, Mir7024, Mir7038, Mir7047, Mir7058, Mir7082, Mir7087, Mir7088, Mir714, Mir7218, Mir7666, Mir767, Mir7687, Mir802, Mir8093, Mir8095, Mir877, Mir878, Mir93, Mrtfb, Mmaa, Mmp28, Mndal, Mok, Morn3, Moxd2, Mpzl1, Mrap2, Mrgpra4, Mrgprb4, Mrgprx1, Mrgprx2, Mroh4, Mrpl15, Mrpl19, Mrpl21, Mrps18c, Kdg4, Mt1, Mtch2, Mtcl2, Mtcl3, Mtcp1, Mthfr, Myadml2, Myc, Myh9, Myl3 (PMID 28960355)
